Kinetic measurements of one enzymatic reaction
Pseudomonas putida: muconate cycloisomerase (EC 5.5.1.1).
  forward direction; recombinant; pH 7.5, 25 °C; Km(2,4-Dichloro-cis,cis-muconate) 2.6e-05 ± 3e-06 M, kcat/Km(2,4-Dichloro-cis,cis-muconate) 2167 M^-1 s^-1, kcat 0.055 ± 0.001667 s^-1

Reaction: 2,4-Dichloro-cis,cis-muconate <-> Dichloromuconolactone (SABIO-RK)